A lipid-related gene of Homo sapiens (LIPID MAPS Proteome Database).

EC Number: 6.2.1.2
Catalytic Activity: ATP + a carboxylate + CoA = AMP + diphosphate + an acyl-CoA.
Catalytic Activity: GTP + lipoate = diphosphate + lipoyl-GMP.
Cofactor: Name=Mg(2+); Xref=ChEBI
Function: Has medium-chain fatty acid:CoA ligase activity with broad substrate specificity (in vitro). Acts on acids from C(4) to C(11) and on the corresponding 3-hydroxy- and 2,3- or 3,4- unsaturated acids (in vitro). Functions as GTP-dependent lipoate- activating enzyme that generates the substrate for lipoyltransferase (By similarity).
Similarity: Belongs to the ATP-dependent AMP-binding enzyme family.
Subcellular Location: Mitochondrion matrix .
Subunit: Monomer.
KEGG pathways: Metabolic pathways
BioCyc pathways: gamma-linolenate biosynthesis II (animals)
Reactome pathways: Conjugation of benzoate with glycine; Conjugation of phenylacetate with glutamine
GO function: ATP binding (IEA); GTP binding (IEA); acyl-CoA ligase activity (IDA); butyrate-CoA ligase activity (IDA); fatty acid ligase activity (IEA); metal ion binding (IEA)
GO process: benzoate metabolic process (NAS); butyrate metabolic process (NAS); cholesterol homeostasis (NAS); energy derivation by oxidation of organic compounds (NAS); fatty acid biosynthetic process (IEA); fatty acid oxidation (NAS); small molecule metabolic process (TAS); xenobiotic metabolic process (TAS)
GO component: blood microparticle (IDA); extracellular vesicular exosome (IDA); mitochondrial matrix (IDA)
Domains: AMP-binding enzyme C-terminal domain; AMP-binding, conserved site; AMP-dependent synthetase/ligase

Name of this entry: ACSM1, acyl-CoA synthetase medium-chain family member 1 (Homo sapiens).